The Peptidoglycolipid Addressing Protein (GAP) Family (TC 2.A.116)
============================================================

Transporter Classification Database family. Class 2: Electrochemical Potential-driven Transporters; subclass 2.A: Porters (uniporters, symporters, antiporters). Superfamily: LysE Superfamily. 13 transport systems.

2.A.116.1.1  The peptidoglycolipid exporter, GAP (Sondén et al., 2005).
  Example: GAP of Mycobacterium smegmatis (AAT01808) [Actinobacteria]
  Protein: gap (Q3L890) - Peptidoglycolipid exporter Gap - Mycolicibacterium smegmatis (strain ATCC 700084 / mc(2)155) (Mycobacterium smegmatis) - 6 TMS - Membrane / Multi-pass membrane protein
  PMIDs: 16194230
  Pfam: PF11139

2.A.116.1.2  Gap homologue of 237 aas
  Example: Gap of Mycobacterium tuberculosis [Actinobacteria]
  Protein: sap (O07802) - Sulfolipid-1 exporter Sap - Mycobacterium tuberculosis (strain ATCC 25618 / H37Rv) - 6 TMS

2.A.116.1.3  Gap homologue of 225 aas
  Example: Gap homologue of Streptomyces hydroscopicus [Actinobacteria]
  Protein: H2K1T5 - Uncharacterized protein - Streptomyces hygroscopicus subsp. jinggangensis (strain 5008) - 6 TMS

2.A.116.1.4  Gap homologue of 223 aas
  Example: Gap homologue of Microlunatus phosphovorus [Actinobacteria]
  Protein: F5XJB6 - Uncharacterized protein - Microlunatus phosphovorus (strain ATCC 700054 / DSM 10555 / JCM 9379 / NBRC 101784 / NCIMB 13414 / VKM Ac-1990 / NM-1) - 6 TMS

2.A.116.1.5  Gap homologue of 213 aas
  Example: Gap homologue of Catenulispora acidiphila [Actinobacteria]
  Protein: C7QK38 - Putative uncharacterized protein - Catenulispora acidiphila (strain DSM 44928 / NRRL B-24433 / NBRC 102108 / JCM 14897) - 6 TMS

2.A.116.1.6  Gap homologue of 232 aas
  Example: Gap homologue of Methanobacterium formicicum [Euryarchaea]
  Protein: K2REU1 - Uncharacterized protein - Methanobacterium formicicum DSM 3637 - 6 TMS

2.A.116.1.7  Gap homologue of 216 aas
  Example: Gap homologue of Gordonia rhizosphera [Actinobacteria]
  Protein: K6W6C5 - Uncharacterized protein - Gordonia rhizosphera NBRC 16068 - 6 TMS

2.A.116.2.1  Gap homologue of 228 aas
  Example: Gap homologue of Cyanobium gracile [Cyanobacteria]
  Protein: K9P2A6 - Uncharacterized protein - Cyanobium gracile (strain ATCC 27147 / PCC 6307) - 6 TMS

2.A.116.2.2  Gap homologue of 229 aas
  Example: Gap homologue of Prochlorococcus marinus [Cyanobacteria]
  Protein: Q7TUV9 - Possible Cytochrome C biogenesis protein trans - Prochlorococcus marinus (strain MIT 9313) - 6 TMS

2.A.116.3.1  Gap homologue of 260 aas
  Example: Gap homologue of Arthrobacter arilaitensis [Actinobacteria]
  Protein: E1VTI0 - Uncharacterized protein - Arthrobacter arilaitensis (strain DSM 16368 / CIP 108037 / JCM 13566 / Re117) - 6 TMS

2.A.116.3.2  Gap homologue of 229 aas
  Example: Gap homologue of Nocardiopsis alba [Actinobacteria]
  Protein: J7LI01 - Uncharacterized protein - Nocardiopsis alba (strain ATCC BAA-2165 / BE74) - 6 TMS

2.A.116.3.3  Gap homologue of 218 aas
  Example: Gap homologue of Bacillus cereus [Firmicutes]
  Protein: B7HXY3 - Uncharacterized protein - Bacillus cereus (strain AH187) - 6 TMS

2.A.116.3.4  Hypothetical protein of 237 aas
  Example: HP of Clostridium cellulolyticus [Firmicutes]
  Protein: B8I848 - Putative uncharacterized protein - Clostridium cellulolyticum (strain ATCC 35319 / DSM 5812 / JCM 6584 / H10) - 6 TMS